# VIM
Type: protein
Organism: Homo sapiens
Identifier: P08670
Protein name: Vimentin

Targets:
- VIM up-regulates Epithelial-mesenchymal_transition (phenotype) (indirect). PMID 34638469
- VIM up-regulates the activity of LARP6 by binding. PMID 21746880